Selenocysteinyl-tRNA(Sec) biosynthesis in Thermococcus onnurineus (strain NA1)

Class: Aminoacyl-tRNA biosynthesis

Sub-pathway: L-seryl-tRNA(Sec) from L-serine and tRNA(Sec)
Step 1 of 1: Serine--tRNA ligase, gene serS (TON_1090), UniProt B6YWW5, EC 6.1.1.11
  tRNA(Ser) + L-serine + ATP = L-seryl-tRNA(Ser) + AMP + diphosphate + H(+) [RHEA:12292]
  tRNA(Sec) + L-serine + ATP = L-seryl-tRNA(Sec) + AMP + diphosphate + H(+) [RHEA:42580]
  Location: Cytoplasm
  Function: Catalyzes the attachment of serine to tRNA(Ser). Is also able to aminoacylate tRNA(Sec) with serine, to form the misacylated tRNA L-seryl-tRNA(Sec), which will be further converted into selenocysteinyl-tRNA(Sec).
  Evidence for the pathway: by sequence model
